EC 1.8.5.5: thiosulfate reductase (quinone) (BRENDA)
Reaction: sulfite + hydrogen sulfide + a quinone = thiosulfate + a quinol
Class: Oxidoreductases > Acting on a sulfur group of donors > With a quinone or similar compound as acceptor
Synonyms: phsABC, PhsBCDEF
MetaCyc pathways: thiosulfate disproportionation III (quinone)

Protein:
- Salmonella enterica subsp. enterica serovar Typhimurium, Salmonella enterica [Bang 2000a, Stoffels 2012, Alami 1995, Clark 1987]
- phsA (P37600) (and P0A1I1 P37600 i.e. subunit PhsA, P0A1I1 i.e. subunit PhsB); Salmonella enterica subsp. enterica serovar Typhimurium, Salmonella enterica subsp. enterica serovar Typhimurium ATCC 700720 [Heinzinger 1995]
- phsA (P37600), phsB (P0A1I1) (P37600 i.e. subunit PhsA, P0A1I1 i.e. subunit PhsB); Salmonella enterica subsp. enterica serovar Typhimurium, Salmonella enterica subsp. enterica serovar Typhimurium ATCC 700720 [Bang 2000b]

Substrates and products:
- sulfite + hydrogen sulfide + menaquinone <=> thiosulfate + menaquinol (product: thiosulfate reductase is able to catalyze the combined oxidation of sulfide and sulfite to thiosulfate in a reverse of the physiological reaction); Salmonella enterica [Stoffels 2012]
- thiosulfate + menaquinol <=> sulfite + hydrogen sulfide + menaquinone; Salmonella enterica [Stoffels 2012]

Cofactors:
- menaquinol (menaquinol is the sole electron donor to thiosulfate reductase); Salmonella enterica [Stoffels 2012]

Function:
- physiological function (gene cluster phsBCDEF is essential for the anaerobic production of hydrogen sulfide from thiosulfate. Five potential translationally coupled open reading frames are present. Their putative protein products constitute a membrane-associated electron transport chain which contains proteins potentially capable of ligating iron-sulfur clusters and heme); Salmonella enterica subsp. enterica serovar Typhimurium [Alami 1995]
- physiological function (mutants defective in phs and chlA also lack a methyl viologen-linked thiosulfate reductase activity present in anaerobically grown wild-type cultures. Temperature-sensitive phs mutants produce H2S and methyl viologen-linked thiosulfate reductase at 30°C but not at 42°C. The reductases in all such mutants grown at 30°C are as thermostable as the wild-type enzyme and do not differ in electrophoretic relative mobility. The phs gene may encode a regulatory protein essential for the reduction of thiosulfate to hydrogen sulfide); Salmonella enterica subsp. enterica serovar Typhimurium [Clark 1987]
- physiological function (thiosulfate reductase activity depends on the proton motive force across the cytoplasmic membrane. The proton motive force drives endergonic electron flow within the enzyme by a reverse loop mechanism. Thiosulfate reductase is able to catalyze the combined oxidation of sulfide and sulfite to thiosulfate in a reverse of the physiological reaction. In contrast to the forward reaction, the exergonic thiosulfate-forming reaction is independent of the proton motive force); Salmonella enterica [Stoffels 2012]
- physiological function the Phs chromosomal locus of Salmonella typhimurium is essential for the dissimilatory anaerobic reduction of thiosulfate to hydrogen sulfide. The Phs region is a functional operon with three open reading frames, designated PhsA, PhsB, and PhsC, which encode peptides of 82.7, 21.3, and 28.5 kDa, respectively. The products of PhsA and PhsB exhibit significant homology with the catalytic and electron transfer subunits of anaerobic molybdoprotein oxidoreductases. The predicted PhsC product is highly hydrophobic and similar in size to the hydrophobic subunits of the molybdoprotein oxidoreductases containing subunits homologous to PhsA and PhsB. PhsABC appears to encode thiosulfate reductase; Salmonella enterica subsp. enterica serovar Typhimurium [Heinzinger 1995]

Expression:
- oxygen and thiosulfate control of Phs expression involves negative regulation additional information; Salmonella enterica subsp. enterica serovar Typhimurium [Heinzinger 1995]

Subunits:
- x * 82700, subunit PhsA, x * 21300, subunit PhsB, and x * 28500, subunit PhsC, calculated; Salmonella enterica subsp. enterica serovar Typhimurium [Heinzinger 1995]

Molecular weight:
- 21300; Salmonella enterica subsp. enterica serovar Typhimurium [Heinzinger 1995]
- 28500; Salmonella enterica subsp. enterica serovar Typhimurium [Heinzinger 1995]
- 82700; Salmonella enterica subsp. enterica serovar Typhimurium [Heinzinger 1995]

Cloning:
- expression in Escherichia coli; Salmonella enterica subsp. enterica serovar Typhimurium [Bang 2000a, Bang 2000b]

Application:
- environmental protection (Escherichia coli expressing thiosulfate reductase genes (phsABC) from Salmonella typhimurium is able to remove significant amounts of heavy metals from the medium within 24 h: 99% of zinc up to 500 microM, 99% of lead up to 200 microM, 99% of 100 icroM and 91% of 200 icroM cadmium. In a mixture of 100 microM each of cadmium, lead, and zinc, the strain removes 99% of the total metals from solution within 10 h. Cadmium is removed first, lead second, and zinc last); Salmonella enterica subsp. enterica serovar Typhimurium [Bang 2000a]
- environmental protection (Escherichia coli strains harboring thiosulfate reductase gene phsABC expression constructs show higher thiosulfate reductase activity and produce significantly more sulfide than the control strains under both aerobic and anaerobic conditions. The most effecitve expression construct produces thiosulfate reductase at the highest level and removes the most cadmium from solution under anaerobic conditions: 98% of all concentrations up to 150 microM and 91% of 200 microM. The metal removed from solution precipitates as a complex of cadmium and sulfur, most likely cadmium sulfide); Salmonella enterica subsp. enterica serovar Typhimurium [Bang 2000b]

Names used:
- phsABC; Salmonella enterica subsp. enterica serovar Typhimurium [Bang 2000a, Bang 2000b]
- PhsBCDEF; Salmonella enterica subsp. enterica serovar Typhimurium [Alami 1995]

References:
[Bang 2000a] Bang, S.W.; Clark, D.S.; Keasling, J.D. Cadmium, lead, and zinc removal by expression of the thiosulfate reductase gene from Salmonella typhimurium in Escherichia coli (2000), Biotechnol. Lett., 22, 1331-1335.
[Stoffels 2012] Stoffels, L.; Krehenbrink, M.; Berks, B.C.; Unden, G. Thiosulfate reduction in Salmonella enterica is driven by the proton motive force (2012), J. Bacteriol., 194, 475-485.
[Bang 2000b] Bang, S.W.; Clark, D.S.; Keasling, J.D. Engineering hydrogen sulfide production and cadmium removal by expression of the thiosulfate reductase gene (phsABC) from Salmonella enterica serovar typhimurium in Escherichia coli (2000), Appl. Environ. Microbiol., 66, 3939-3944.
[Alami 1995] Alami, N.; Hallenbeck, P. Cloning and characterization of a gene cluster, phsBCDEF, necessary for the production of hydrogen sulfide from thiosulfate by Salmonella typhimurium (1995), Gene, 156, 53-57.
[Clark 1987] Clark, M.; Barrett, E. The phs gene and hydrogen sulfide production by Salmonella typhimurium (1987), J. Bacteriol., 169, 2391-2397.
[Heinzinger 1995] Heinzinger, N.K.; Fujimoto, S.Y.; Clark, M.A.; Moreno, M.S.; Barrett, E.L. Sequence analysis of the phs operon in Salmonella typhimurium and the contribution of thiosulfate reduction to anaerobic energy metabolism (1995), J. Bacteriol., 177, 2813-2820.